cul4a (ZFIN:ZDB-GENE-040426-1357)
Organism: Danio rerio
Type: Gene Ontology causal activity model

Annotated activities:
- cul4a acts causally upstream of or within embryonic pectoral fin morphogenesis [mutant phenotype: PMID 20223979]
- cul4a acts causally upstream of or within otic vesicle morphogenesis [mutant phenotype: PMID 20223979]
- cul4a acts causally upstream of or within heart development [mutant phenotype: PMID 25274780]
- cul4a acts causally upstream of or within pectoral fin development [mutant phenotype: PMID 25274780]